Regulon: LiuR regulon
Organism: Rhizobium etli CFN 42
Source: RegPrecise 3
Regulator type: Transcription factor
Regulation mode: repressor
Size: 17 genes in 9 operons
Method: comparative genomics reconstruction; positions are relative to the first gene's start codon
Biological process: Branched-chain amino acid degradation
Regulator family: MerR
Regulator locus tag: RHE_CH02217
Regulog: LiuR - Rhizobiales

Regulated operons:
- SMc00041. Sites: AATAACGTTGACGTTAAC at -41 (score 4.5); GTTGACGTTAACGTCAAA at -35 (score 5.7). Genes: SMc00041 (RHE_CH01182): hypothetical protein.
- PF03060. Site: ATTGACGTTTTCGTAAAC at -37 (score 5.8). Genes: PF03060 (RHE_CH00505): Dioxygenases related to 2-nitropropane dioxygenase.
- acdH2-echH. Site: ATTGACGTTTACGTAAAA at -83 (score 6.4). Genes: acdH2 (RHE_CH00905): Acyl-CoA dehydrogenase (EC 1.3.99.3); echH (RHE_CH00906): Enoyl-CoA hydratase (EC 4.2.1.17).
- mdh-sucC-sucD-sucA. Site: TCTTACGTTTACGTAAGA at -156 (score 6). Genes: mdh (RHE_CH03891): Malate dehydrogenase (EC 1.1.1.37); sucC (RHE_CH03890): Succinyl-CoA ligase [ADP-forming] beta chain (EC 6.2.1.5); sucD (RHE_CH03889): Succinyl-CoA ligase [ADP-forming] alpha chain (EC 6.2.1.5); sucA (RHE_CH03888): 2-oxoglutarate dehydrogenase E1 component (EC 1.2.4.2).
- etfB-etfA-hbdA. Site: GTTGACGTATACGTAAAC at -177 (score 5.9). Genes: etfB (RHE_CH03792): Electron transfer flavoprotein, beta subunit; etfA (RHE_CH03793): Electron transfer flavoprotein, alpha subunit; hbdA (RHE_CH03794): 3-hydroxybutyryl-CoA dehydrogenase (EC 1.1.1.157).
- fadD. Site: GTTGACGTTTACGTCAAG at -159 (score 5.9). Genes: fadD (RHE_CH00478): Long-chain-fatty-acid--CoA ligase (EC 6.2.1.3).
- etfD. Site: ATTGACGTTAACGTAAGC at -158 (score 5.9). Genes: etfD (RHE_CH01308): Electron transfer flavoprotein-ubiquinone oxidoreductase (EC 1.5.5.1).
- acdH-acdA-acdB. Site: TCTGACGTTTACGCAAAC at -87 (score 6.1). Genes: acdH (RHE_CH00557): Acyl-CoA dehydrogenase (EC 1.3.99.3); acdA (RHE_CH00558): 3-ketoacyl-CoA thiolase (EC 2.3.1.16) @ Acetyl-CoA acetyltransferase (EC 2.3.1.9); acdB (RHE_CH00559): Enoyl-CoA hydratase [isoleucine degradation] (EC 4.2.1.17) / 3-hydroxyacyl-CoA dehydrogenase (EC 1.1.1.35) / 3-hydroxybutyryl-CoA epimerase (EC 5.1.2.3).
- liuR1. Site: ATTGACTATTACGTAAAA at -53 (score 5.2). Genes: liuR1 (RHE_CH02217): Predicted transcriptional regulator LiuR of leucine degradation pathway, MerR family.
